MNXR121200: lysine/arginine leucyltransferase

Reaction: an L-phenylalanyl-[tRNAPhe] + L-lysyl group = L-phenylalanyl-L-lysyl-[protein] + a tRNAPhe
Not balanced or not checked.
Compounds:
- an L-phenylalanyl-[tRNAPhe] (MNXM162944; metacycM:Charged-PHE-tRNAs), C37H44N12O22P3*, charge -2, SMILES [*]OP(=O)([O-])OC[C@H]1O[C@@H](N2C=CC(N)=NC2=O)[C@H](O)[C@@H]1OP(=O)([O-])OC[C@H]1O[C@@H](N2C=CC(N)=NC2=O)[C@H](O)[C@@H]1OP(=O)([O-])OC[C@H]1O[C@@H](N2C=NC3=C(N)N=CN=C32)[C@H](OC(=O)[C@@H]([NH3+])CC2=CC=CC=C2)[C@@H]1O
- L-lysyl group (MNXM726373; chebi:32553), C6H13N2O*, charge 0, SMILES [*]C(=O)[C@@H](N)CCCCN
- L-phenylalanyl-L-lysyl-[protein] (MNXM168167; metacycM:L-phenylalanyl-L-lysyl-Protein), C15H24N3O2*, charge 2, SMILES [*]C(=O)[C@H](CCCC[NH3+])NC(=O)[C@@H]([NH3+])CC1=CC=CC=C1
- a tRNAPhe (MNXM90753; metacycM:PHE-tRNAs), C28H34N11O21P3*, charge -3, SMILES [*]OP(=O)([O-])OC[C@H]1O[C@@H](N2C=CC(N)=NC2=O)[C@H](O)[C@@H]1OP(=O)([O-])OC[C@H]1O[C@@H](N2C=CC(N)=NC2=O)[C@H](O)[C@@H]1OP(=O)([O-])OC[C@H]1O[C@@H](N2C=NC3=C(N)N=CN=C32)[C@H](O)[C@@H]1O
EC numbers: 2.3.2.6 (lysine/arginine leucyltransferase)

The same reaction in each source database:
- MetaCyc RXN-17848: an L-phenylalanyl-[tRNAPhe] + an N-terminal L-lysyl-[protein] => L-phenylalanyl-L-lysyl-[protein] + a tRNAPhe + H+
- ModelSEED rxn44917: Charged-PHE-tRNAs + Protein-N-terminal-L-Lysine = H+ + PHE-tRNAs + L-phenylalanyl-L-lysyl-Protein
